Caption: PSMA: A versatile tool for prostate cancer therapy. PSMA is expressed with high specificity at the membrane of prostate cancer cells. Through its unique position and enzymatic function, it constitutes a notable target for radiolabeling. Because of its strict correlation with AKT expression, it could prove to be the ideal tool for diagnosis and patient stratification. Moreover, targeting PSMA inhibits PI3K signaling in prostate cancer cells; thus, combinatorial approaches with androgen pathway inhibitors and PSMA inhibitors could lead to a powerful therapeutic tool, overcoming the off-target toxic effects associated with other therapies, such as PI3K inhibitors. Combining these two applications may pave the way toward innovative PSMA-targeted theranostic approaches.
Paper: PSMA brings new flavors to PI3K signaling: A role for glutamate in prostate cancer. Lavinia Palamiuc, et al. J Exp Med. 2018 Jan 2;215(1):17-19. PMC5748867, F2
Pathway figure: PSMA brings new flavors to PI3K signaling: A role for glutamate in prostate cancer
